Typical putative carotenoid biosynthetic pathway in corollas of IoXES-OX, SlXES-OX, and TeXES-OX plants
Heterologous expression of xanthophyll esterase genes affects carotenoid accumulation in petunia corollas. Sanae Kishimoto, et al. Sci Rep. 2020;10:1299. PMC6987204, Figure 7

Typical putative carotenoid biosynthetic pathway in corollas of IoXES-OX, SlXES-OX, and TeXES-OX plants. GA3P, glyceraldehyde 3-phosphate; DXS, 1-deoxy-d-xylulose 5-phosphate synthase; DOXP, 1-deoxy-d-xylulose 5-phosphate; MEP, 2-C-methyl-d-erythritol-2,4-cyclodisphosphate; IPP, isopentenyl diphosphate; IPI, IPP isomerase; GGPP, geranylgeranyl diphosphate; GGPS, GGPP synthase; PSY, phytoene synthase; PDS, phytoene desaturase; Z-ISO, 15-cis-ζ-carotene isomerase; ZDS, ζ-carotene desaturase; CRTISO, carotenoid isomerase; LCYB, lycopene β-ring cyclase; LCYE, lycopene ε-ring cyclase; CHYB, β-ring hydroxylase; CHYE, ε-ring hydroxylase; CHYB/CYP97A, cytochrome P450-type β-ring hydroxylase; CHYE/CYP97C, cytochrome P450-type ε-ring hydroxylase; ZEP, zeaxanthin epoxidase; NCED2, 9-cis-epoxy carotenoid dioxygenase 2; ABA, abscisic acid; CCD1, carotenoid cleavage dioxygenase 1; PhXES, Petunia hybrida xanthophyll esterase; IoXES, Ipomoea obscura XES; SlXES, Solanum lycopersicum XES; TeXES, Tagetes erecta XES. Expression of genes in bold was enhanced when XES genes were exogenously introduced.

Text mining of the figure suggests these Homo sapiens genes: GGPS1, LPL, SLC7A7, PHLDA2, PPP4R3B, SLC26A4
